Caption: Hypothetical scheme describing: (a) ROS-mediated interaction of the light-harvesting and electron transfer machinery with hormone-responsive gene expression: (b) Abnormal production of ROS in various light-harvesting mutants under normal GL (stn7) and under HL (tap38 and npq4) conditions as described in the text. Fluent excitation energy transfer in the LHCII system minimizes the production of 1O2 from excited chlorophylls (WT). This is dependent on control over the interactions between LHCII with other LHC molecules, PSII and PSI (through LHCII phosphorylation), and on relaxation of excited chlorophylls via thermal dissipation of excitation energy (through PSBS protonation). The redox state of PSI depends on the availability of light energy and on regulation of light-harvesting efficiency and linear electron transfer (reviewed in []). Based on results of this study and available literature, we propose that: (i) the redox state of the PSI acceptor side controls H2O2 production that triggers the abiotic stress pathway proceeding through OPDA signalling; (ii) increased production of 1O2 from excited chlorophylls upregulates JA synthesis and promotes biotic stress responses. Under increases in light intensity, these two pathways are upregulated in parallel and they must be balanced by light-harvesting regulation to ensure proper acclimation to biotic and abiotic stresses that overlap in nature. Proper function of H2O2- and OPDA-based signalling is not dependent on the regulation of excitation energy transfer. By contrast, proper 1O2- and JA-dependent signalling is dependent on fluent and properly regulated excitation energy transfer and distribution, provided by the STN7 kinase, TAP38/PPH1 phosphatase and the PSBS protein.
Paper: Light-harvesting mutants show differential gene expression upon shift to high light as a consequence of photosynthetic redox and reactive oxygen species metabolism. Mikko Tikkanen, et al. Philos Trans R Soc Lond B Biol Sci. 2014 Apr 19;369(1640):20130229. PMC3949394, F4
Pathway figure: Light-harvesting mutants show differential gene expression upon shift to high light as a consequence of photosynthetic redox and reactive oxygen species metabolism
